Candidate Homo sapiens genes, from OCR of the figure and alias matching: CP, F2RL1, CTNND2, RPL23A

Caption: Connectivity of differentially expressed genes in the important signaling pathway following exposure of PCB 153 in human PBMC depicting the connectivity between genes expressed (≥1.0, t-test, p<0.001) and the important signaling pathways in human PBMC in vitro following exposure of PCB 153. Geometric figures in red denote up-regulated genes and those are green indicate down-regulation. The network shows genes mainly involved in cell cycle and cell. Solid interconnecting lines show the genes that are directly connected and the dotted lines signify the indirect connection between the genes and cellular functions. Canonical functions that are highly represented are shown within the box signaling (JAK/Stat, Integrin, Oncostatim M signaling, and fMLP signaling in Neutrophils). Genes in uncolored notes were not identified as differentially expressed in our experiment and were integrated into computational generated networks based on evidence stored in the IPA (Ingenuity Software) knowledge memory indicating relevance of this network.
Paper: Global gene expression and Ingenuity biological functions analysis on PCB 153 and 138 induced human PBMC in vitro reveals differential mode(s) of action in developing toxicities. Somiranjan Ghosh, et al. Environ Int. ;37(5):838-857. PMC3097535, F4
Pathway figure: Global gene expression and Ingenuity biological functions analysis on PCB 153 and 138 induced human PBMC in vitro reveals differential mode(s) of action in developing toxicities.
